Pathway figure: Piecewise structural equation model (pSEM) with mixed effects (n = 180) revealed the impact of biotic and abiotic factors on soil organic carbon density (SOCD)
Paper: Afforestation of severely desertified land in semi-arid areas promotes soil carbon and nitrogen accumulation through microbial necromass. Yun Chen, et al. Commun Biol. 2026;9(NA). PMC13066599, F6

Caption: a Fungal necromass carbon (FNC) pathway. b Bacterial necromass carbon (BNC) pathway. c microbial necromass carbon (MNC) pathway. Rm2 and Rc2 represent the marginal R2 explained by the fixed effect and conditional R2 explained by the fixed and random effects, respectively. BD bulk density, biomassH herbaceous biomass, biomassL litter biomass, EC electrical conductivity, FM and SM field and saturated moisture capacities, respectively; TEM and PRE, mean temperature and precipitation during the growing season, respectively; SC soil silt + clay content. *, **, and *** represent p < 0.05, p < 0.01, and p < 0.001, respcetively. For composite variables, the blue upward arrows indicate positive effects on SOCD, and the red downward arrows indicate negative effects. The dashed arrow indicates p > 0.05. The values beside the arrows represent standardized estimates
